Puromycin Aminonucleoside
Homo sapiens, Comparative Toxicogenomics Database, MeSH D011692

Puromycin Aminonucleoside results in decreased expression of mRNA:
- CHST11, CHSY1, HS3ST1, HS6ST1, VCAN (PMID 15585670)
- ITGA3, ITGB1 (PMID 11274237)

Puromycin Aminonucleoside results in decreased expression of protein:
- ITGA3, ITGB1 (PMID 11274237)
- VCAN (PMID 15585670)

Puromycin Aminonucleoside results in increased expression of mRNA:
- APOA1 (PMID 7595070)
- PODXL (PMID 11274237)

Puromycin Aminonucleoside results in increased expression of protein:
- OPTN (PMID 25096716)
- PODXL (PMID 11274237)

Interactions in context:
- APOA1 protein results in decreased susceptibility to Puromycin Aminonucleoside (PMID 7595070)
- CR1 inhibits the reaction [Puromycin Aminonucleoside results in increased expression of [C5 protein alternative form binds to C9 protein]] (PMID 9250166)
- SLC29A4 results in increased susceptibility to Puromycin Aminonucleoside (PMID 19357181)

Effects on cell and tissue processes:
- CAT protein inhibits the reaction [Puromycin Aminonucleoside results in increased apoptotic process], in Kidney Glomerulus, Epithelial Cells, Cells, Cultured (PMID 11170791)
- OPTN protein affects the reaction [Puromycin Aminonucleoside results in increased apoptotic process], in Kidney, Podocytes, Cell Line, Transformed (PMID 25096716)
- Puromycin Aminonucleoside results in increased apoptotic process, in Kidney, Podocytes, Cell Line, Transformed (PMID 25096716)
